A biochemical reaction

[Equation]
N-(Sulfonatooxy)alkanimidothioate <=> Epithionitrile + Sulfate

[Pathways]
  Glucosinolate metabolism (map00966)

Name of this reaction: N-(sulfonatooxy)alkenimidothioic acid sulfate-lyase (epithionitrile-forming)
KEGG reaction R13785

[Enzymes]
  N-(sulfonatooxy)alkenimidothioic acid sulfate-lyase (epithionitrile-forming) (EC 4.8.1.6)
  N-(sulfonatooxy)prop-2-enimidothioate sulfolyase (EC 4.8.1.8)

[Orthologs]
  N-(sulfonatooxy)alkenimidothioic acid sulfate-lyase (epithionitrile-forming) (ESP, K26381): Arabidopsis ESP
  N-(sulfonatooxy)prop-2-enimidothioate sulfolyase (TFP, K26383)
